Peptidoglycan biosynthesis in Alteromonas mediterranea (strain DSM 17117 / CIP 110805 / LMG 28347 / Deep ecotype)

Class: Cell wall biogenesis

Member: Phospho-N-acetylmuramoyl-pentapeptide-transferase, gene mraY (MADE_1015165), UniProt B4RWY2, EC 2.7.8.13
  UDP-N-acetyl-alpha-D-muramoyl-L-alanyl-gamma-D-glutamyl-meso-2,6-diaminopimeloyl-D-alanyl-D-alanine + di-trans,octa-cis-undecaprenyl phosphate = di-trans,octa-cis-undecaprenyl diphospho-N-acetyl-alpha-D-muramoyl-L-alanyl-D-glutamyl-meso-2,6-diaminopimeloyl-D-alanyl-D-alanine + UMP [RHEA:28386]
  Cofactors: Mg(2+)
  Location: Cell inner membrane; Multi-pass membrane protein
  Function: Catalyzes the initial step of the lipid cycle reactions in the biosynthesis of the cell wall peptidoglycan: transfers peptidoglycan precursor phospho-MurNAc-pentapeptide from UDP-MurNAc-pentapeptide onto the lipid carrier undecaprenyl phosphate, yielding undecaprenyl-pyrophosphoryl-MurNAc-pentapeptide, known as lipid I.
  Evidence for the pathway: by sequence model
Member: UDP-N-acetylglucosamine 1-carboxyvinyltransferase, gene murA (MADE_1004250), UniProt B4RWE6, EC 2.5.1.7
  phosphoenolpyruvate + UDP-N-acetyl-alpha-D-glucosamine = UDP-N-acetyl-3-O-(1-carboxyvinyl)-alpha-D-glucosamine + phosphate [RHEA:18681]
  Location: Cytoplasm
  Function: Cell wall formation. Adds enolpyruvyl to UDP-N-acetylglucosamine.
  Evidence for the pathway: by sequence model
Member: UDP-N-acetylglucosamine--N-acetylmuramyl-(pentapeptide) pyrophosphoryl-undecaprenol N-acetylglucosamine transferase, gene murG (MADE_1015150), UniProt B4RWX9, EC 2.4.1.227
  di-trans,octa-cis-undecaprenyl diphospho-N-acetyl-alpha-D-muramoyl-L-alanyl-D-glutamyl-meso-2,6-diaminopimeloyl-D-alanyl-D-alanine + UDP-N-acetyl-alpha-D-glucosamine = di-trans,octa-cis-undecaprenyl diphospho-[N-acetyl-alpha-D-glucosaminyl-(1->4)]-N-acetyl-alpha-D-muramoyl-L-alanyl-D-glutamyl-meso-2,6-diaminopimeloyl-D-alanyl-D-alanine + UDP + H(+) [RHEA:31227]
  Location: Cell inner membrane; Peripheral membrane protein; Cytoplasmic side
  Evidence for the pathway: by sequence model
